Ivermectin
Mus musculus, Comparative Toxicogenomics Database, MeSH D007559

Ivermectin results in increased expression of mRNA:
- Aldh1l2, Angptl6, Atf4, Atf5, Atf6, Cox6a2, Ddit3, Gdf15, Hspa9, Hspd1, Lonp1, Nupr1, Rpp14, Trib3 (PMID 28942281)
- Abcb1a, Abcb1b, Abcc2, Abcg2, Cyp1a1, Cyp1a2, Cyp2b10, Cyp3a11 (PMID 24998875)

Ivermectin affects the expression of mRNA:
- Acaca, Cd36, Cebpa, Cpt1a, Ddit3, Fabp4, Fasn, Glra3, Glrb, Nr1h4, Pparg, Slc2a4 (PMID 31199990)

Ivermectin results in decreased activity of protein:
- Cyp1a1, Cyp1b1, Cyp2a4, Cyp2b10, Cyp2c29, Cyp2d22, Cyp2e1, Cyp3a11 (PMID 18420780)
- Abcb1a (PMID 17134887)
- Abcc1 (PMID 25865432)
- Ano1 (PMID 32201246)

Ivermectin results in decreased expression of mRNA:
- Adm, Bnip3, Egln3, Ndrg1, Pfkl, Serpine1, Slc2a1, Tfrc (PMID 28942281)

Ivermectin results in increased expression of:
- Cdh1, Esr1 (PMID 26078298)

Ivermectin results in increased expression of protein:
- Cox6a2 (PMID 28942281)

Ivermectin results in increased activity of protein:
- P2rx4 (PMID 19560503)

Interactions in context:
- ABCB1 protein affects the abundance of Ivermectin (PMID 20595473)
- ABCB1A gene mutant form results in increased susceptibility to Ivermectin (PMID 22834856)
- [ABCB1A protein co-treated with ABCB1B protein] affects the susceptibility to Ivermectin (PMID 19161460)
- ABCB1A protein mutant form results in increased susceptibility to Ivermectin (PMID 18633165)
- ABCB1A protein results in decreased susceptibility to Ivermectin (PMID 20513441, 9144452)
- ABCB1A protein results in increased export of Ivermectin (PMID 8949985)
- Ivermectin inhibits the reaction [ABCB1A protein results in increased transport of bisbenzimide ethoxide trihydrochloride] (PMID 25865432)
- Ivermectin results in increased expression of and results in increased stability of ABCB1A mRNA (PMID 22024132)
- Ivermectin results in increased susceptibility to [ABCB1A protein results in increased transport of Xanthenes] (PMID 20513441)
- Ivermectin results in increased expression of and results in increased stability of ABCB1B mRNA (PMID 22024132)
- Ivermectin inhibits the reaction [ABCC1 protein results in increased transport of bisbenzimide ethoxide trihydrochloride] (PMID 25865432)
- Ivermectin inhibits the reaction [[1-Methyl-3-isobutylxanthine co-treated with Dexamethasone co-treated with INS1 protein] results in increased expression of ACACA protein] (PMID 31199990)
- Ivermectin inhibits the reaction [Carbon Tetrachloride results in increased expression of ACTA2 mRNA] (PMID 36555680)
- Ivermectin inhibits the reaction [Carbon Tetrachloride results in increased expression of ACTA2 protein] (PMID 36555680)
- Ivermectin inhibits the reaction [Carbon Tetrachloride results in increased expression of CCL2 mRNA] (PMID 36555680)
- Ivermectin inhibits the reaction [Carbon Tetrachloride results in increased expression of CCL5 mRNA] (PMID 36555680)
- Ivermectin inhibits the reaction [Carbon Tetrachloride results in increased expression of CCN2 mRNA] (PMID 36555680)
- Ivermectin inhibits the reaction [[1-Methyl-3-isobutylxanthine co-treated with Dexamethasone co-treated with INS1 protein] results in increased expression of CEBPA protein] (PMID 31199990)
- Rosiglitazone affects the reaction [Ivermectin affects the expression of CEBPA mRNA] (PMID 31199990)
- Ivermectin inhibits the reaction [Carbon Tetrachloride results in increased expression of COL1A1 mRNA] (PMID 36555680)
- Ivermectin inhibits the reaction [Carbon Tetrachloride results in increased expression of COL1A1 protein] (PMID 36555680)
- Rosiglitazone affects the reaction [Ivermectin affects the expression of FABP4 mRNA] (PMID 31199990)
- Ivermectin inhibits the reaction [Carbon Tetrachloride results in increased activity of GPT protein] (PMID 36555680)
- Ivermectin inhibits the reaction [Carbon Tetrachloride results in increased expression of IL1B mRNA] (PMID 36555680)
- Ivermectin inhibits the reaction [Carbon Tetrachloride results in increased expression of IL6 mRNA] (PMID 36555680)
- Ivermectin inhibits the reaction [[1-Methyl-3-isobutylxanthine co-treated with Dexamethasone co-treated with INS1 protein] results in increased expression of PPARG protein] (PMID 31199990)
- Ivermectin inhibits the reaction [lipopolysaccharide, E coli O55-B5 results in increased phosphorylation of MAPK1 protein] (PMID 19168156)
- Ivermectin inhibits the reaction [lipopolysaccharide, E coli O55-B5 results in increased phosphorylation of MAPK3 protein] (PMID 19168156)
- Ivermectin inhibits the reaction [lipopolysaccharide, E coli O55-B5 results in increased phosphorylation of MAPK8 protein] (PMID 19168156)
- Ivermectin inhibits the reaction [MXD1 protein binds to SIN3A protein] (PMID 26078298)
- Ivermectin inhibits the reaction [lipopolysaccharide, E coli O55-B5 results in increased expression of NOS2 mRNA] (PMID 19168156)
- Ivermectin inhibits the reaction [lipopolysaccharide, E coli O55-B5 results in increased expression of NOS2 protein] (PMID 19168156)
- Ivermectin promotes the reaction [Adenosine Triphosphate results in increased activity of P2RX4 protein] (PMID 21638035)
- Rosiglitazone affects the reaction [Ivermectin affects the expression of PPARG mRNA] (PMID 31199990)
- Ivermectin inhibits the reaction [lipopolysaccharide, E coli O55-B5 results in increased expression of PTGS2 mRNA] (PMID 19168156)
- Ivermectin inhibits the reaction [lipopolysaccharide, E coli O55-B5 results in increased expression of PTGS2 protein] (PMID 19168156)
- Ivermectin inhibits the reaction [Carbon Tetrachloride results in increased expression of TNF mRNA] (PMID 36555680)

Effects on cell and tissue processes:
- Ivermectin affects the reaction [Adenosine Triphosphate affects calcium ion homeostasis], in Peritoneal Cavity, Macrophages, Cells, Cultured (PMID 23041292)
- Ivermectin inhibits the reaction [ANO1 protein results in increased chloride transmembrane transport], in CHO Cells (PMID 32201246)
- Ivermectin inhibits the reaction [ANO1 protein results in increased chloride transmembrane transport], in Lung, Cell Line, Tumor (PMID 32201246)
- Ivermectin inhibits the reaction [Fast Green FCF results in increased cognition], in Brain, Hippocampus (PMID 37301120)
- Ivermectin inhibits the reaction [Carbon Tetrachloride results in increased collagen fibril organization], in Liver (PMID 36555680)
- Ivermectin inhibits the reaction [[Carbon Tetrachloride results in increased inflammatory response] which results in increased expression of ADGRE1 protein], in Liver (PMID 36555680)
- Ivermectin inhibits the reaction [Carbon Tetrachloride results in increased L-aspartate:2-oxoglutarate aminotransferase activity], in Plasma (PMID 36555680)
- Ivermectin results in increased mitochondrial electron transport, cytochrome c to oxygen, in Myocytes, Cardiac, Cell Line, Mitochondria (PMID 28942281)
- Ivermectin inhibits the reaction [Oxygen deficiency results in increased negative regulation of ATP biosynthetic process], in Myocytes, Cardiac, Cell Line (PMID 28942281)
- Ivermectin inhibits the reaction [Oxygen deficiency results in increased negative regulation of ATP biosynthetic process], in Myocytes, Cardiac, Cells, Cultured (PMID 28942281)
- Ivermectin results in increased negative regulation of cell migration, in Lung, Cell Line, Tumor (PMID 32201246)
- Ivermectin results in increased negative regulation of cell population proliferation, in Lung, Cell Line, Tumor (PMID 32201246)
- Ivermectin inhibits the reaction [[Carbon Tetrachloride results in increased peptidyl-proline hydroxylation] which results in increased hydroxylation of Proline], in Liver (PMID 36555680)
- Ivermectin results in increased positive regulation of apoptotic process, in Lung, Cell Line, Tumor (PMID 32201246)
- COX6A2 mRNA promotes the reaction [Ivermectin results in increased positive regulation of ATP biosynthetic process], in Myocytes, Cardiac, Cell Line, Mitochondria (PMID 28942281)
- Ivermectin results in increased positive regulation of ATP biosynthetic process, in Myocytes, Cardiac, Cell Line, Mitochondria (PMID 28942281)
- Ivermectin results in increased positive regulation of calcium-mediated signaling, in Myocytes, Cardiac, Cells, Cultured (PMID 28942281)
- 5-(3-bromophenyl)-1,3-dihydro-2H-benzofuro(3,2-e)-1,4-diazepin-2-one inhibits the reaction [[Adenosine Triphosphate co-treated with Ivermectin] results in increased positive regulation of cytosolic calcium ion concentration], in Microglia, Cell Line, Transformed (PMID 30545933)
- [Ivermectin co-treated with Adenosine Triphosphate] results in increased positive regulation of cytosolic calcium ion concentration, in Microglia, Cell Line, Transformed (PMID 30545933)
- N-(p-methylphenylsulfonyl)phenoxazine inhibits the reaction [[Ivermectin co-treated with Adenosine Triphosphate] results in increased positive regulation of cytosolic calcium ion concentration], in Microglia, Cell Line, Transformed (PMID 30545933)
- Ivermectin results in increased response to antineoplastic agent, in Mammary Glands, Animal, Cell Line, Tumor (PMID 26078298)
- [Ivermectin results in increased response to antineoplastic agent] which results in increased susceptibility to Tamoxifen, in Mammary Glands, Animal, Cell Line, Tumor (PMID 26078298)
- fipronil affects the reaction [Ivermectin affects triglyceride biosynthetic process], in 3T3-L1 Cells (PMID 31199990)
- Ivermectin affects the reaction [pregna-4,17-diene-3,16-dione affects triglyceride biosynthetic process], in 3T3-L1 Cells (PMID 31199990)
- Ivermectin affects triglyceride biosynthetic process, in 3T3-L1 Cells (PMID 31199990)
- Permethrin affects the reaction [Ivermectin affects triglyceride biosynthetic process], in 3T3-L1 Cells (PMID 31199990)
- pregna-4,17-diene-3,16-dione affects the reaction [Ivermectin affects triglyceride biosynthetic process], in 3T3-L1 Cells (PMID 31199990)
- Rosiglitazone affects the reaction [Ivermectin affects triglyceride biosynthetic process], in 3T3-L1 Cells (PMID 31199990)
